Cholestanols
Oryctolagus cuniculus, Comparative Toxicogenomics Database, MeSH D002777

Cholestanols results in increased activity of protein:
- NR1I2 (PMID 15718292)
